# ureR regulon

Organism: Corynebacterium glutamicum ATCC 13032
Source: CoryneRegNet 7

Repressed targets (7):
Operon starting at cg0113
  - ureC (cg0115): predicted, PMID 15516578
  - ureE (cg0116): predicted, PMID 15516578
  - ureF (cg0117): predicted, PMID 15516578
  - ureG (cg0118): predicted, PMID 15516578
  - ureD (cg0119): predicted, PMID 15516578
  - ureA (cg0113): predicted, PMID 15516578
  - ureB (cg0114): predicted, PMID 15516578

Regulator gene: cg0112
